MNXR193699: reaction in the MetaNetX namespace

Reaction: PMF [side 1] + alpha-D-Gal-(1->6)-alpha-D-Glu-(1->4)-alpha-L-Rha-(1->3)-alpha-D-Gal-PP-Und [side 2] = PMF [side 2] + alpha-D-Gal-(1->6)-alpha-D-Glu-(1->4)-alpha-L-Rha-(1->3)-alpha-D-Gal-PP-Und [side 1]
Mass and charge balanced. Transport between compartments.
Compounds:
- PMF (MNXM01; mnx:PMF), H, charge 1, SMILES [H+]
- alpha-D-Gal-(1->6)-alpha-D-Glu-(1->4)-alpha-L-Rha-(1->3)-alpha-D-Gal-PP-Und (MNXM1132754; metacycM:CPD-24128), C79H130O26P2, charge -2, SMILES CC(C)=CCC/C(C)=C/CC/C(C)=C/CC/C(C)=C\CC/C(C)=C\CC/C(C)=C\CC/C(C)=C\CC/C(C)=C\CC/C(C)=C\CC/C(C)=C\CC/C(C)=C\COP(=O)([O-])OP(=O)([O-])O[C@H]1O[C@H](CO)[C@H](O)[C@H](O[C@@H]2O[C@@H](C)[C@H](O[C@H]3O[C@H](CO[C@H]4O[C@H](CO)[C@H](O)[C@H](O)[C@H]4O)[C@@H](O)[C@H](O)[C@H]3O)[C@@H](O)[C@H]2O)[C@H]1O
EC numbers: 7.5.99.a

The same reaction in each source database:
- MetaCyc RXN-22152: alpha-D-Gal-(1->6)-alpha-D-Glu-(1->4)-alpha-L-Rha-(1->3)-alpha-D-Gal-PP-Und [inside] + H+ [outside] => alpha-D-Gal-(1->6)-alpha-D-Glu-(1->4)-alpha-L-Rha-(1->3)-alpha-D-Gal-PP-Und [outside] + H+ [inside]
